EC 3.4.21.42: complement subcomponent C1s (BRENDA) (part 3 of 3)
Reaction: Cleavage of Arg-/-Ala bond in complement component C4 to form C4a and C4b, and Lys(or Arg)-/-Lys bond in complement component C2 to form C2a and C2b: the 'classical' pathway C3 convertase

Skoog, S.M.; Wiseman, J.S.; Bey, P. The specificity of two proteinases that cleave adjacent to argirnine, Cl esterase and acrosin, for pepfide p-nitroanilide substrates (1989), Biochim. Biophys. Acta, 996, 89.94 .
Organisms: Homo sapiens
Protein: C1S (P09871)
Substrates and products: benzoyl-beta-Ala-Gly-L-Arg 4-nitroanilide + H2O -> benzoyl-beta-Ala-Gly-L-Arg + 4-nitroaniline; benzoyl-L-Pro-L-Phe-L-Arg 4-nitroanilide + H2O -> benzoyl-L-Pro-L-Phe-L-Arg + 4-nitroaniline; benzoyl-L-Val-Gly-L-Arg 4-nitroaniline + H2O -> benzoyl-L-Val-Gly-L-Arg + 4-nitroaniline; benzyloxycarbonyl-Gly-D-Ala-L-Arg 4-nitroanilide + H2O -> benzyloxycarbonyl-Gly-D-Ala-L-Arg + 4-nitroaniline; benzyloxycarbonyl-Gly-L-Pro-L-Arg 4-nitroanilide + H2O -> benzyloxycarbonyl-Gly-L-Pro-L-Arg + 4-nitroaniline; benzyloxycarbonyl-L-Arg 4-nitroanilide + H2O -> benzyloxycarbonyl-L-Arg + 4-nitroaniline; benzyloxycarbonyl-L-Arg-L-Arg 4-nitroanilide + H2O -> benzyloxycarbonyl-L-Arg-L-Arg + 4-nitroaniline; benzyloxycarbonyl-L-Lys 4-nitroanilide + H2O -> benzyloxycarbonyl-L-Lys + 4-nitroaniline; benzyloxycarbonyl-L-Lys-L-Arg 4-nitroanilide + H2O -> benzyloxycarbonyl-L-Lys-L-Arg + 4-nitroaniline; benzyloxycarbonyl-L-Phe-L-Arg 4-nitroanilide + H2O -> benzyloxycarbonyl-L-Phe-L-Arg + 4-nitroaniline; benzyloxycarbonyl-L-Tyr-L-Lys-L-Arg 4-nitroanilide + H2O -> benzyloxycarbonyl-L-Tyr-L-Lys-L-Arg + 4-nitroaniline; benzyloxycarbonyl-L-Val-Gly-L-Arg 4-nitroanilide + H2O -> benzyloxycarbonyl-L-Val-Gly-L-Arg + 4-nitroaniline; butyloxycarbonyl-L-Leu-Gly-L-Arg 4-nitroanilide + H2O -> butyloxycarbonyl-L-Leu-Gly-L-Arg + 4-nitroaniline; butyloxycarbonyl-O-benzoyl-L-Ser-Gly-Arg 4-nitroanilide + H2O -> butyloxycarbonyl-O-benzoyl-L-Ser-Gly-Arg + 4-nitroaniline; D-CHG-L-Pro-L-Arg 4-nitroanilide + H2O -> D-CHG-L-Pro-L-Arg + 4-nitroaniline; D-Ile-L-Phe-L-Lys 4-nitroanilide + H2O -> D-Ile-L-Phe-L-Lys + 4-nitroaniline; D-Ile-L-Pro-L-Arg 4-nitroanilide + H2O -> D-Ile-L-Pro-L-Arg + 4-nitroaniline; D-Pro-L-hexahydrotyrosine-L-Arg 4-nitroanilide + H2O -> D-Pro-L-hexahydrotyrosine-L-Arg + 4-nitroaniline; D-Pro-L-Phe-L-Arg 4-nitroanilide + H2O -> D-Pro-L-Phe-L-Arg + 4-nitroaniline; D-Val-L-cyclohexylalanine-L-Arg 4-nitroanilide + H2O -> D-Val-L-cyclohexylalanine-L-Arg + 4-nitroaniline; D-Val-L-Leu-L-Arg 4-nitroanilide + H2O -> D-Val-L-Leu-L-Arg + 4-nitroaniline; D-Val-L-Leu-L-Lys 4-nitroanilide + H2O -> D-Val-L-Leu-L-Lys + 4-nitroaniline; D-Val-L-Phe-L-Lys 4-nitroanilide + H2O -> D-Val-L-Phe-L-Lys + 4-nitroaniline; Gly-Arg 4-nitroanilide + H2O -> Gly-Arg + 4-nitroaniline; L-Glu-Gly-L-Arg 4-nitroanilide + H2O -> L-Glu-Gly-L-Arg + 4-nitroaniline; L-Glu-L-Pro-L-Arg 4-nitroanilide + H2O -> L-Glu-L-Pro-L-Arg + 4-nitroaniline; methyloxycarbonyl-D-L-hexahydrotyrosine-Gly-L-Arg 4-nitroaniline + H2O -> methyloxycarbonyl-D-L-hexahydrotyrosine-Gly-L-Arg + 4-nitroaniline; methyloxycarbonyl-D-Nle-Gly-L-Arg 4-nitroaniline + H2O -> methyloxycarbonyl-D-Nle-Gly-L-Arg + 4-nitroaniline; methyloxycarbonyl-L-cyclohexylglycine-Gly-L-Arg 4-nitroaniline + H2O -> methyloxycarbonyl-L-cyclohexylglycine-Gly-L-Arg + 4-nitroaniline; the enzyme cleaves after Arg-/- or Lys-/- and prefers arginine at over 3fold over lysine, the enzyme does not accept citrulline. Occupancy of site S3 may yield an increase in Vmax/Km of over 10fold with the enzyme, but many residues are accepted at positions S2, S3 and S4. No activity with benzyloxycarbonyl-Gly-L-Pro-citrulline 4-nitroanilide; N2-acetyl-L-Lys-N6-benzyloxycarbonyl-Gly-L-Arg 4-nitroanilide + H2O -> N2-acetyl-L-Lys-N6-benzyloxycarbonyl-Gly-L-Arg + 4-nitroaniline (best substrate); N2-acetyl-N6-benzyloxycarbonyl-L-Lys-Gly-L-Arg 4-nitroanilide + H2O -> N2-acetyl-N6-benzyloxycarbonyl-L-Lys-Gly-L-Arg + 4-nitroaniline; N6-benzyloxycarbonyl-D-Lys-L-Pro-L-Arg 4-nitroanilide + H2O -> N6-benzyloxycarbonyl-D-Lys-L-Pro-L-Arg + 4-nitroaniline; Sar-L-Pro-L-Arg 4-nitroanilide + H2O -> Sar-L-Pro-L-Arg + 4-nitroaniline; tosyl-Gly-L-Pro-L-Arg 4-nitroanilide + H2O -> tosyl-Gly-L-Pro-L-Arg + 4-nitroaniline; tosyl-Gly-L-Pro-L-Lys 4-nitroanilide + H2O -> tosyl-Gly-L-Pro-L-Lys + 4-nitroaniline
KM: Vmax/KM values, kinetics with peptide 4-nitroanilide substrates, overview
Function: physiological function (Cls is the second enzyme in the cascade of complement activation. This enzyme can be obtained as its inactive precursor, Cls, as the fully activated proteinase, Clg, or as a subunit of the first component of complement, Cl. In addition to Clg, CI contains two other proteins: Clq and a second proteinase, Clr. Activation of Cl by immune complexes, by freeze/thaw or by incubation with calcium plus lipopolysaccharide results first in conversion of inactive Cls to the proteinase Clr)
Source tissue: commercial preparation
Post-translational modification: proteolytic modification (inactive precursor, Cls, and fully activated proteinase, Clg)
pH optimum: 8 (assay at)
Temperature optimum: 37 °C (assay at)
Names used: C1 esterase; C1g; C1s; complement component 1 subcomponent s (UniProt)

Kapferer-Seebacher, I.; Pepin, M.; Werner, R.; Aitman, T.J.; Nordgren, A.; Stoiber, H.; Thielens, N.; Gaboriaud, C.; Amberger, A.; Schossig, A.; Gruber, R.; Giunta, C.; Bamshad, M.; Bjoerck, E.; Chen, C.; Chitayat, D.; Dorschner, M.; Schmitt-Egenolf, M.; Hale, C.J.; Hanna, D.; Hennies, H.C.; Heiss-Kisielewsky, I. Periodontal Ehlers-Danlos syndrome is caused by mutations in C1R and C1S, which encode subcomponents C1r and C1s of complement (2016), Am. J. Hum. Genet., 99, 1005-1014 .
Organisms: Homo sapiens
Protein: C1S (P09871)
Metals and ions: Ca2+ (dependent on)
Variants: C294R (the mutation is associated with periodontal Ehlers-Danlos syndrome); V316Del (the mutation is associated with periodontal Ehlers-Danlos syndrome)
Names used: C1s

Li, S.; Yu, B.; Byrne, G.; Wright, M.; ORourke, S.; Mesa, K.; Berman, P.W. Identification and CRISPR/Cas9 knockout of the endogenous C1s protease in CHO cells eliminates aberrant proteolysis of recombinantly expressed proteins (2019), Biotechnol. Bioeng., 116, 2130-2145 .
Organisms: Homo sapiens
Natural substrates and products: complement component C2 + H2O -> ?; complement component C4 + H2O -> ?; gp120 + H2O -> ?
Source tissue: adipose tissue; breast; gall bladder; liver (highest expression); lung; ovary; prostate gland; rectum; urinary bladder; uterine cervix
Cloning: expressed in CHO cells
Names used: C1s; C1s protease; complement component 1 s

Jaeger, U.; DSa, S.; Schoergenhofer, C.; Bartko, J.; Derhaschnig, U.; Sillaber, C.; Jilma-Stohlawetz, P.; Fillitz, M.; Schenk, T.; Patou, G.; Panicker, S.; Parry, G.C.; Gilbert, J.C.; Jilma, B. Inhibition of complement C1s improves severe hemolytic anemia in cold agglutinin disease a first-in-human trial (2019), Blood, 133, 893-901 .
Organisms: Homo sapiens
Natural substrates and products: complement component C2 + H2O -> ?; complement component C4 + H2O -> ?
Inhibitors (-): sutimlimab
Source tissue: blood plasma
Application: medicine (enzyme inhibition with sutimlimab rapidly stopps hemolysis in patients with cold agglutinin disease)
Names used: C1s; complement C1s

Nilojan, J.; Bathige, S.D.N.K.; Kugapreethan, R.; Yang, H.; Kim, M.J.; Nam, B.H.; Lee, J. Molecular features and the transcriptional and functional delineation of complement system activators C1r and C1s from Sebastes schlegelii (2018), Dev. Comp. Immunol., 81, 279-290 .
Organisms: Sebastes schlegelii
Protein: A0A2I6BQK3 (black rockfish)
Substrates and products: succinylated casein + H2O -> ?
Expression: up-regulated (the enzyme mRNA expression is significantly upregulated in spleen and liver after pathologic stress with Streptococcus iniae)
Source tissue: gill (high expression); liver (highest expression); spleen (high expression)
Subunits: x * 74700, calculated from amino acid sequence; x * 62800, enzyme fused to maltose binding protein, SDS-PAGE
pI: 5.2 (calculated from amino acid sequence)
Cloning: expressed in Escherichia coli BL21 cells
Purification: maltose affinity column chromatography
Names used: C1s

Godahewa, G.I.; Bathige, S.D.; Herath, H.M.; Noh, J.K.; Lee, J. Characterization of rock bream (Oplegnathus fasciatus) complement components C1r and C1s in terms of molecular aspects, genomic modulation, and immune responsive transcriptional profiles following bacterial and viral pathogen exposure (2015), Fish Shellfish Immunol., 46, 656-668 .
Organisms: Oplegnathus fasciatus
Protein: A0A0K0LFC9 (rock bream)
Expression: up-regulated (the enzyme expression is significantly upregulated in response to pathogenic bacterial and viral infections with Edwardsiella tarda, Streptococcus iniae, and rock bream iridovirus)
Source tissue: head kidney; kidney; liver (highest expression); muscle (marginal expression); spleen
Subunits: x * 76000, calculated from amino acid sequence
pI: 5.2 (calculated from amino acid sequence)
Names used: C1s

Almitairi, J.O.M.; Venkatraman Girija, U.; Furze, C.M.; Simpson-Gray, X.; Badakshi, F.; Marshall, J.E.; Schwaeble, W.J.; Mitchell, D.A.; Moody, P.C.E.; Wallis, R. Structure of the C1r-C1s interaction of the C1 complex of complement activation (2018), Proc. Natl. Acad. Sci. USA, 115, 768-773 .
Organisms: Homo sapiens
Protein: C1S (P09871)
Metals and ions: Ca2+ (dependent on)
Function: physiological function (multiprotein complex C1 triggers the destruction of invading pathogens via lysis or by stimulation of innate and adaptive immune processes)
Subunits: homodimer (2 * 80000, component C1s, calculated from amino acid sequence)
Crystal structure: complex between the CUB1-EGF-CUB2 domains of C1r and C1s, sitting drop vapor diffusion method, in imidazole buffer at pH 8.0 with PEG 8000 as the precipitant
Cloning: expressed in Chinese hamster ovary cells
Purification: nickel-Sepharose affinity column chromatography and Superdex 200 gel filtration
Names used: multiprotein complex C1 (the multiprotein complex C1 is formed from the recognition subcomponent C1q and a tetramer of proteases C1r2C1s2)